Uncharacterized ABC transporter ATP-binding protein ynjD (ynjD, b1756, UniProt P76909)

Organism: Escherichia coli K-12 MG1655
Location: Cytoplasmic
General function: Involved in nucleotide binding
Specific function: Probably part of a binding-protein-dependent transport system ynjCD. Probably responsible for energy coupling to the transport system

Gene Ontology:
Function: adenyl nucleotide binding; adenyl ribonucleotide binding; ATP binding; ATPase activity; binding; catalytic activity; hydrolase activity; hydrolase activity, acting on acid anhydrides; hydrolase activity, acting on acid anhydrides, in phosphorus-containing anhydrides; nucleoside binding; nucleoside-triphosphatase activity; nucleotide binding; purine nucleoside binding; pyrophosphatase activity

References:
PMID 9097039, PMID 9278503, PMID 16738553